A biochemical reaction

Equation
L-Arginine + 2-Oxoglutarate + Oxygen <=> L-Glutamate 5-semialdehyde + Guanidine + Succinate + CO2

Compounds
- Oxygen (C00007, O2)
- CO2 (C00011, CO2)
- 2-Oxoglutarate (C00026, C5H6O5)
- Succinate (C00042, C4H6O4)
- L-Arginine (C00062, C6H14N4O2)
- L-Glutamate 5-semialdehyde (C01165, C5H9NO3)
- Guanidine (C17349, CH5N3)

Substrate-product pairs
- L-Arginine / L-Glutamate 5-semialdehyde (RC00225)
- L-Arginine / Guanidine (RC02652)

This reaction is L-arginine,2-oxoglutarate:oxygen oxidoreductase (succinate-forming).
KEGG reaction R09785

Enzymes
- 2-oxoglutarate/L-arginine monooxygenase/decarboxylase (succinate-forming) (EC 1.14.20.7)

Comment
- 2-oxoglutarate-dependent ethylene/succinate-forming enzyme (catalyzing R09784 and R09785 at the rate of 2:1)
- two-step reaction (see R10081+R10082)

Cross-references
- RHEA: 31538
